Organism: Cellvibrio japonicus (strain Ueda107) (Pseudomonas fluorescens subsp. cellulosa)

Sub-pathway: L-tryptophan from chorismate
Step 2 of 5: Anthranilate phosphoribosyltransferase, gene trpD (CJA_2661), UniProt B3PLP1, EC 2.4.2.18
  N-(5-phospho-beta-D-ribosyl)anthranilate + diphosphate = 5-phospho-alpha-D-ribose 1-diphosphate + anthranilate [RHEA:11768]
  Cofactors: Mg(2+)
  Evidence for the pathway: by sequence model
Step 3 of 5: N-(5'-phosphoribosyl)anthranilate isomerase, gene trpF (CJA_1750), UniProt B3PFN8, EC 5.3.1.24
  N-(5-phospho-beta-D-ribosyl)anthranilate = 1-(2-carboxyphenylamino)-1-deoxy-D-ribulose 5-phosphate [RHEA:21540]
  Evidence for the pathway: by sequence model

Pathway: L-tryptophan biosynthesis (amino-acid biosynthesis) in Cellvibrio japonicus (strain Ueda107) (Pseudomonas fluorescens subsp. cellulosa).
